Organism: Pelodictyon phaeoclathratiforme (strain DSM 5477 / BU-1)

Sub-pathway: lipid IV(A) from (3R)-3-hydroxytetradecanoyl-[acyl-carrier-protein] and UDP-N-acetyl-alpha-D-glucosamine
Step 6 of 6: Tetraacyldisaccharide 4'-kinase, gene lpxK (Ppha_0645), UniProt B4SDV3, EC 2.7.1.130
  a lipid A disaccharide + ATP = a lipid IVA + ADP + H(+) [RHEA:67840]
  Evidence for the pathway: by sequence model

Pathway: lipid IV(A) biosynthesis (glycolipid biosynthesis) in Pelodictyon phaeoclathratiforme (strain DSM 5477 / BU-1).
